Complex: High-throughput cluster 123
Organism: Saccharomyces cerevisiae S288C
Source: YHTP2008, clusters from affinity purification and mass spectrometry

Subunits:
- LAT1
- PDA1
- PDB1
- PDX1

Related known complex: Pyruvate Dehydrogenase Complex